RHEA:81787: 5,7-dibromo-L-tryptophan + O2 = 5,7-dibromo-indole-3-carbonitrile + glycolate + H2O + H(+)

Left side:
- 5,7-dibromo-L-tryptophan [5,7-dibromo-L-tryptophan zwitterion]: CHEBI:231978; formula C11H10Br2N2O2, charge 0; SMILES [NH3+][C@@H](Cc1c[nH]c2c(Br)cc(Br)cc12)C(=O)[O-]
- O2 [dioxygen]: CHEBI:15379; formula O2, charge 0; SMILES O=O
Right side:
- 5,7-dibromo-indole-3-carbonitrile: CHEBI:231979; formula C9H4Br2N2, charge 0; SMILES N#Cc1c[nH]c2c(Br)cc(Br)cc12
- glycolate: CHEBI:29805; formula C2H3O3, charge -1; SMILES O=C([O-])CO
- H2O [water]: CHEBI:15377; formula H2O, charge 0; SMILES O
- H(+) [hydron]: CHEBI:15378; formula H, charge 1; SMILES [H+]
Reaction SMILES (left to right): [NH3+][C@@H](CC1=CNC2=C1C=C(Br)C=C2Br)C(=O)[O-].O=O>>N#CC1=CNC2=C1C=C(Br)C=C2Br.O=C([O-])CO.[H]O[H].[H+]
Status: approved, chemically balanced.

Enzymes curated in Swiss-Prot (1 proteins, 1 organisms):
- Aetokthonos hydrillicola (strain Thurmond2011): aetD, Iron-dependent nitrile synthase (A0A861B387; physiological direction left-to-right; experimental; PMID:35142504, PMID:37973794, PMID:39285206)

Literature: PMID:39285206, PMID:39308083, PMID:37973794, PMID:35142504
